Regulon: BetI regulon
Organism: Escherichia coli K-12 MG1655
Source: RegulonDB 14.5
Regulator type: transcription factor
Targets: 4 genes (0 activated, 4 repressed, 0 both)
Site symmetry: inverted-repeat
Sequences: binding site in capitals, flanks in lower case
"Betaine inhibitor," BetI, acts as a repressor of glycine betaine synthesis from choline. It is negatively autoregulated and coordinately represses transcription of the choline transporter and the operon related to the synthesis of glycine betaine. These divergent operons are expressed only under aerobic conditions and are induced by osmotic stress BetI is an unusual repressor because it remains bound to DNA during induction. BetI forms a complex with DNA in the presence of choline, binding to a 20-bp-long sequence with dyad symmetry that overlaps betTp and betIp simultaneously. The position of the repressor gene within the operon is unusual too, as regulatory genes tend to be positioned at the end of operons and this gene is located at the beginning of the operon. BetI is still able to repress transcription at positions as far as -61 from the TSS, but in a weak manner BetI belongs to the TetR/AcrR family of transcriptional regulators. This protein composed of two domains, an amino-terminal domain that contains a potential helix-turn-helix DNA-binding motif and a carboxy-terminal domain involved in co-inducer recognition and dimerization .
Encoded by: betI
Also called: BetI
Active forms: BetI
Inactive forms: BetI-choline
Effectors that inactivate it: choline

Regulated transcription units and genes:
- betIBA (promoter betIp, sigma70): betI, DNA-binding transcriptional repressor BetI; betB, betaine aldehyde dehydrogenase; betA, choline dehydrogenase
    repressor, site agacacatttTATATTGAACGTCCAATCAAtaaccgcttt at -30.0 from the transcription start; confirmed evidence (high-throughput genomic selex-chip evidence; binding of purified proteins; a person inferred or reviewed a computer inference of sequence function based on similarity to a consensus sequence.; gene expression analysis). PMID 29529243, 8626294, 8626295
- betT (promoter betTp, sigma70): betT, choline:H+ symporter
    repressor, site aaagcggttaTTGATTGGACGTTCAATATAaaatgtgtct at -30.0 from the transcription start; confirmed evidence (high-throughput genomic selex-chip evidence; binding of purified proteins; a person inferred or reviewed a computer inference of sequence function based on similarity to a consensus sequence.; gene expression analysis). PMID 29529243, 8626294, 8626295
